Pathway figure: Phosphorylation of Ser16 and Ser26 of CPI-17 depends on PKC and ROCK pathway
Paper: Phosphorylation Sites in Protein Kinases and Phosphatases Regulated by Formyl Peptide Receptor 2 Signaling. Maria Carmela Annunziata, et al. Int J Mol Sci. 2020 Jun;21(11):3818. PMC7312799, F7
Text mining of the figure suggests these Homo sapiens genes: FPR2, RHOA, PRKCA, PRKCE, PRKCG, PRKCH, PRKCQ, PRKCB, PRKCD, PRKCI, PRKCZ, PRKD3, ROCK2, ROCK1, PPP1R14A

Caption: Phosphorylation of Ser16 and Ser26 of CPI-17 depends on PKC and ROCK pathway. FPR2 signaling induces PKC- and/or ROCK activation which mediate Ser16 and Ser26 phosphorylation of CPI-17. RhoA-ROCK cascade could be also activated by β-arrestin-induced signaling.
